Phase-Separated Bacterial Ribonucleoprotein Bodies (BR-bodies) Organize mRNA Decay
Phase-Separated Bacterial Ribonucleoprotein Bodies (BR-bodies) Organize mRNA Decay. Nisansala S. Muthunayake, et al. Wiley Interdiscip Rev RNA. ;11(6):e1599-e1599. PMC7554086, F6

BR-bodies facilitate the mRNA life cycle. BR-bodies are stimulated by untranslated mRNAs causing condensation of RNA degradosomes with mRNA. mRNA acts as a scaffold to which RNA degradosomes can self-assemble. The mRNA decay pathway is shown on the right, with both the monophosphate stimulated decay pathway and the direct entry pathways highlighted. The localization of RppH, the enzyme which catalyzes the conversion to a 5′-monophosphate containing RNA which enhances the RNase E cleavage rate. Within the condensate, mRNA decay is stimulated by high concentrations of the RNA degradosome and poorly translated mRNA (top middle). The initial step of mRNA decay is controlled by the endoribonuclase RNase E and is stimulated within the BR-body (right). The subsequent steps of mRNA performed by RNA degradosomes associated exoribonucleases that are also stimulated within the BR-body (right). Upon cleavage of the mRNA down into small oligonucleotides by both the endoribonuclase RNase E and RNA degradosome-associated exoribonucleases, the multivalent bridging functionality of the mRNA is lost, causing a dissolution of the BR-body, releasing short oligo RNA products and RNA degradosomes that can reassemble on new mRNAs.
